Relations of Homo sapiens BOC in Comparative Toxicogenomics Database, through Pathway Commons
Gene-to-gene relations here were derived automatically, often by joining two papers through a shared chemical. They need not mean that one gene acts on the other.

BOC has its expression controlled by NOG [PMID 27188386]; TGFB1 [PMID 30165855].
BOC is affected by 17beta-estradiol [PMID 23019147, 30165855, 32622090]; 2,3,7,8-tetrachlorodibenzodioxine [PMID 27913140]; Aflatoxin B2 alpha [PMID 30157460]; Arsenic Trioxide [PMID 26705709]; Copper [PMID 31162603]; N(alpha)-methyl-L-tryptophan [PMID 31054353]; Resveratrol [PMID 23557933]; S-(1,2-dichlorovinyl)-L-cysteine [PMID 35811015]; aflatoxin B1 [PMID 30157460]; all-trans-retinoic acid [PMID 21934132]; benzo[a]pyrene [PMID 27901495, 30157460, 32234424]; benzo[e]pyrene [PMID 30157460]; bisphenol A [PMID 31601247]; chelator [PMID 31162603]; cisplatin [PMID 27392435]; copper(II) sulfate [PMID 19549813]; dorsomorphin [PMID 27188386]; doxorubicin [PMID 29803840]; fulvestrant [PMID 31601247]; lipopolysaccharide [PMID 35811015]; mercury dibromide [PMID 26272509, 27188386]; methapyrilene [PMID 30157460]; methylmercury chloride [PMID 28001369]; nickel atom [PMID 24768652]; panobinostat [PMID 26272509, 27188386].
BOC is affected by phenylmercury acetate [PMID 27188386]; sodium arsenite [PMID 29301061]; sunitinib [PMID 31533062]; trichostatin A [PMID 24935251]; triclosan [PMID 30510588]; valproic acid [PMID 23179753, 24935251, 27188386, 28001369].